A drug

Properties
  Formula: (C52H97N16O13R)2. 5H2SO4

Efficacy
  Antibacterial, Cell membrane function inhibitor

Targets
  Lipopolysaccharide

Class
  Antibacterial
  DG01579  Polypeptide antibiotic

Name of this drug: Colistin sulfate (JP19/USP)
KEGG drug D02138
Also called: Coly-Mycin S

Classification
  Anatomical Therapeutic Chemical (ATC) classification > A ALIMENTARY TRACT AND METABOLISM > A07 ANTIDIARRHEALS, INTESTINAL ANTIINFLAMMATORY/ANTIINFECTIVE AGENTS > A07A INTESTINAL ANTIINFECTIVES > A07AA Antibiotics > A07AA10 Colistin
  Anatomical Therapeutic Chemical (ATC) classification > J ANTIINFECTIVES FOR SYSTEMIC USE > J01 ANTIBACTERIALS FOR SYSTEMIC USE > J01X OTHER ANTIBACTERIALS > J01XB Polymyxins > J01XB01 Colistin
  Classification of Japanese OTC drugs > Agents for integumentary system > 56 Purulent skin remedies
  Risk category of Japanese OTC drugs > Second-class OTC drugs > Inorganic and organic chemicals > Colistin
  Drug groups > Antibacterial > DG01579  Polypeptide antibiotic > DG00087  Colistin
  Antimicrobials > Antibacterials > Cell membrane function inhibitor > Polypeptide
  Drugs listed in the Japanese Pharmacopoeia > Chemicals

Comment
  Polypeptide
  R: See Colistin sulfate
  Same as: C13768
  ATC code: A07AA10 J01XB01
  Chemical structure group: DG00087
  Product (DG00087): D02049<JP/US>
  Product (mixture): D02139<US>

Cross-references
  CAS: 1264-72-8
  PubChem: 7849199
  ChEBI: 37943
  J-GLOBAL: J203.505G
